Porphyria Variegata (PV) (SMP0000346, PW000175)

Organism: Homo sapiens
Category: Metabolite Pathway / Disease

Description
Porphyria variegata (PV) is a rare inborn error of metabolism (IEM) which arises from a defective gene called PPOX. PPOX is responsible for protoporphyrinogen oxidase. A defect in this enzyme results in the build up of several compounds, including porphobilinogen, 5-aminolevulinic acid, and in feces and urine, porphyrin and coproporphyrin. Of the wide range of symptoms which present themselves in affected individuals, some include abdominal pain, vomiting, and diarrhea. As well as seizures, hallucinations and skin sensitivity to light. Indeed, the skin sensitivity can be so extreme that skin pigmentation changes, scarring and blistering and even hair growth can ensue on exposed areas.

Steps
1. Glycine + Succinyl-CoA => 5-Aminolevulinic acid + Carbon dioxide; enzyme: 5-aminolevulinate synthase, nonspecific, mitochondrial (ALAS1); EC 2.3.1.37; in Cytosol
2. 5-Aminolevulinic acid => Porphobilinogen + 2 Water; enzyme: Delta-aminolevulinic acid dehydratase (ALAD); EC 4.2.1.24; in Cytosol
3. 4 Porphobilinogen + Water => 4 Ammonia + Hydroxymethylbilane; enzyme: Porphobilinogen deaminase (HMBS); EC 2.5.1.61; in Cytosol
4. Hydroxymethylbilane => Uroporphyrinogen III + Water; enzyme: Uroporphyrinogen-III synthase (UROS); EC 4.2.1.75; in Cytosol
5. Uroporphyrinogen III => Uroporphyrin III; in Cytosol
6. Uroporphyrinogen III => 4 Carbon dioxide + Coproporphyrinogen III; enzyme: Uroporphyrinogen decarboxylase (UROD); EC 4.1.1.37; in Cytosol
7. Transport: Coproporphyrinogen III [Cytosol] => Coproporphyrinogen III [Mitochondrion]
8. Coproporphyrinogen III => Coproporphyrin III; in Cytosol
9. Hydroxymethylbilane => Uroporphyrinogen I; in Cytosol
10. Uroporphyrinogen I => 4 Carbon dioxide + Coproporphyrinogen I; enzyme: Uroporphyrinogen decarboxylase (UROD); EC 4.1.1.37; in Cytosol
11. Coproporphyrinogen I => Coproporphyrin I; in Cytosol
12. Uroporphyrinogen I => Uroporphyrin I; in Cytosol
13. 2 Water + 4 Fe3+ => 4 Fe2+ + 4 Hydrogen + Oxygen; enzyme: Ferritin, mitochondrial (FTMT); EC 1.16.3.1; in Mitochondrion
14. Coproporphyrinogen III + 2 Hydrogen + Oxygen => 2 Carbon dioxide + 2 Water + Protoporphyrinogen IX; enzyme: Coproporphyrinogen-III oxidase, mitochondrial (CPOX); EC 1.3.3.3; in Mitochondrion
15. 3 Oxygen + Protoporphyrinogen IX => Protoporphyrin IX + 3 Hydrogen peroxide; enzyme: Protoporphyrinogen oxidase (PPOX); EC 1.3.3.4
16. Transport: Protoporphyrin IX [Mitochondrial Matrix] => Protoporphyrin IX [Mitochondrial Inner Membrane]
17. Fe2+ + Protoporphyrin IX => 2 Hydrogen + Heme; enzyme: Ferrochelatase, mitochondrial (FECH); EC 4.99.1.1; in Mitochondrion
18. Transport: Heme [Mitochondrion] => Heme [Cytosol]
19. Transport: Heme [Mitochondrion] => Heme [Cytoplasm]; transporter: Feline leukemia virus subgroup C receptor-related protein 2 (FLVCR2)
20. Farnesyl pyrophosphate + Heme => Heme O; enzyme: Protoheme IX farnesyltransferase, mitochondrial (COX10); EC 2.5.1.-; in Cytosol
21. Heme O => Heme A; enzyme: Cytochrome c oxidase assembly protein COX15 homolog (COX15); in Mitochondrion
22. 3 Oxygen + 3 AH2 + Heme => 3 A + Fe2+ + Biliverdin + Carbon monoxide + 3 Water; enzyme: Heme oxygenase 1 (HMOX1); EC 1.14.99.3; in Cytosol
23. NAD + Biliverdin => NADH + Bilirubin; enzyme: Biliverdin reductase A (BLVRA); EC 1.3.1.24; in Cytosol
24. Bilirubin + Uridine diphosphate glucuronic acid => Uridine 5'-diphosphate + Bilirubin diglucuronide; enzyme: UDP-glucuronosyltransferase 2B11 (UGT2B11); EC 2.4.1.17; in Cytosol
25. Bilirubin diglucuronide + Water => Alcohol + Urobilinogen; enzyme: Beta-glucuronidase (GUSB); EC 3.2.1.31; in Cytosol

Linked pathways
Glycine and Serine Metabolism (SMP0000004) via Glycine

Proteins
5-aminolevulinate synthase, nonspecific, mitochondrial (ALAS1, P13196); Uroporphyrinogen-III synthase (UROS, P10746); UDP-glucuronosyltransferase 2B11 (UGT2B11, O75310); Porphobilinogen deaminase (HMBS, P08397); Uroporphyrinogen decarboxylase (UROD, P06132); Coproporphyrinogen-III oxidase, mitochondrial (CPOX, P36551); Feline leukemia virus subgroup C receptor-related protein 2 (FLVCR2, Q9UPI3); Biliverdin reductase A (BLVRA, P53004); Beta-glucuronidase (GUSB, P08236); Ferritin, mitochondrial (FTMT, Q8N4E7); Protoheme IX farnesyltransferase, mitochondrial (COX10, Q12887); Ferrochelatase, mitochondrial (FECH, P22830); Delta-aminolevulinic acid dehydratase (ALAD, P13716); Cytochrome c oxidase assembly protein COX15 homolog (COX15, Q7KZN9); Protoporphyrinogen oxidase (PPOX, P50336); Heme oxygenase 1 (HMOX1, P09601)

Metabolites
5-Aminolevulinic acid; A; AH2; Alcohol; Ammonia; Bilirubin; Bilirubin diglucuronide; Biliverdin; Carbon dioxide; Carbon monoxide; Coproporphyrin I; Coproporphyrin III; Coproporphyrinogen I; Coproporphyrinogen III; Farnesyl pyrophosphate; Fe2+; Fe3+; Glycine; Heme; Heme A; Heme O; Hydrogen; Hydrogen peroxide; Hydroxymethylbilane; NAD; NADH; Oxygen; Porphobilinogen; Protoporphyrin IX; Protoporphyrinogen IX; Succinyl-CoA; Uridine 5'-diphosphate; Uridine diphosphate glucuronic acid; Urobilinogen; Uroporphyrin I; Uroporphyrin III; Uroporphyrinogen I; Uroporphyrinogen III; Water

References
PMID 7354807, PMID 2222353, PMID 8852667, PMID 2317449, PMID 12357337, PMID 814414, PMID 2263504, PMID 3671094, PMID 15489334, PMID 17966070, PMID 1716854, PMID 3463993, PMID 2875434, PMID 3816774, PMID 7916736, PMID 3174619, PMID 11112350